MMP9
Organism: Homo sapiens
Protein name: Matrix metalloproteinase-9

Receptors in cell-cell communication lists:
- LRP1 (Prolow-density lipoprotein receptor-related protein 1): listed by Baccin 2019 (via LIANA), CellTalkDB, Cellinker (via LIANA), ConnectomeDB2025, EMBRACE (via LIANA), LIANA consensus, LRdb, NicheNet v1, NicheNet v2, OmniPath ligrecextra, Ramilowski 2015, Raredon 2019, connectomeDB2020, iTALK; secreted ligand; literature supported; stimulation; MMP; PMID 11279011
- CD44 (CD44 antigen): listed by Baccin 2019 (via LIANA), CellTalkDB, Cellinker (via LIANA), ConnectomeDB2025, EMBRACE (via LIANA), LIANA consensus, LRdb, NicheNet v1, NicheNet v2, OmniPath ligrecextra, Ramilowski 2015, connectomeDB2020, iTALK; secreted ligand; inferred from the human pair; literature supported; predicted; PMID 10652271, 17912438, 16189514
- EPHB2 (Ephrin type-B receptor 2): listed by Baccin 2019 (via LIANA), CellTalkDB, Cellinker (via LIANA), EMBRACE (via LIANA), LIANA consensus, LRdb, NicheNet v1, NicheNet v2, OmniPath ligrecextra, Ramilowski 2015, connectomeDB2020, iTALK; secreted ligand; literature supported; predicted; PMID 26198319, 32196115, 18713744
- ITGAM (Integrin alpha-M): listed by CellTalkDB, LIANA consensus, LRdb, NicheNet v1, NicheNet v2, OmniPath ligrecextra, Ramilowski 2015, iTALK; putative; predicted; PMID 32196115, 12824186
- ITGB2 (Integrin beta-2): listed by CellTalkDB, EMBRACE (via LIANA), LRdb, NicheNet v2, OmniPath ligrecextra, Ramilowski 2015, iTALK; putative; PMID 32196115
- IFNAR1 (Interferon alpha/beta receptor 1): listed by CellTalkDB, ConnectomeDB2025, LIANA consensus, NicheNet v2; PMID 28122987
- RECK (Reversion-inducing cysteine-rich protein with Kazal motifs): listed by CellTalkDB, ConnectomeDB2025, LIANA consensus, NicheNet v2; PMID 29874120
- TLR9 (Toll-like receptor 9): listed by CellTalkDB, LIANA consensus, NicheNet v2; PMID 23827939
- DDR1 (Epithelial discoidin domain-containing receptor 1): listed by Cellinker (via LIANA), NicheNet v2
- CDH1 (Cadherin-1): listed by NicheNet v1; predicted
- GNRHR (Gonadotropin-releasing hormone receptor): listed by NicheNet v1; predicted
- ITGA5 (Integrin alpha-5): listed by NicheNet v1; predicted
- ITGB1 (Integrin beta-1): listed by NicheNet v1; predicted
- TLR4 (Toll-like receptor 4): listed by ConnectomeDB2025; inferred from the human pair; PMID 21873432